Reaction: O2 + 2-Oxoglutarate + 2'-Deoxymugineic acid <-> CO2 + Succinate + 3-Epihydroxy-2'-deoxymugineic acid (SABIO-RK)